FUT8 negatively regulates NFKB2 signaling by blocking the activation of TNFR
Alpha-(1,6)-fucosyltransferase (FUT8) affects the survival strategy of osteosarcoma by remodeling TNF/NF-κB2 signaling. Shanyi Lin, et al. Cell Death Dis. 2021 Dec;12(12):1124. PMC8640016, F8

A Immunohistochemical staining of FUT8, FADD, NFκB2, BCL2A1, and cleaved-caspase 3 in xenografts of OS tissue from the subcutaneous tumor nude mouse model visualized by DAB. B Diagram illustrating one mechanism that illustrates how FUT8 influences OS cell apoptosis through the TNF/NFκB signaling pathway.

Possible Homo sapiens genes, matched automatically to the figure's text: FADD, NFKB2, BCL2A1, TNF, FUT8
Possible Mus musculus genes, matched automatically to the figure's text: Fadd, Nfkb2, Relb, Tnf, Fut8
